SNRNP40: innate immunity interactions
Curated in InnateDB. Organism: Homo sapiens.

- SUZ12 interacts with SNRNP40 (physical association). anti bait coimmunoprecipitation, epithelial cell, prostate gland, PMID 24457600; affinity chromatography technology, PMID 24457600